One subsystem of Published model iRS1563, a genome-scale metabolic model of Zea mays: 15 reactions and 20 genes.
The model file names no subsystems; reactions are grouped by the subsystem or pathway that their identifiers have in BiGG, VMH, KEGG or MetaCyc, so a group may be only a fragment of its pathway.

1. hydrogen-peroxide:hydrogen-peroxide oxidoreductase
   2 H2O2 => 2 H2O + Oxygen  (plastid)
   Genes: LOC100384368 [GRMZM2G050984]

2. hydrogen-peroxide:hydrogen-peroxide oxidoreductase
   2 H2O2 => 2 H2O + Oxygen  (peroxisome)

3. L-glutamate:ferredoxin oxidoreductase (transaminating)
   10 2-Oxoglutarate + 10 L-Glutamine + 7 Reduced ferredoxin => 20 L-Glutamate + 7 Oxidized ferredoxin  (plastid)
   Genes: LOC542369 [GRMZM2G088212] or LOC542369 [GRMZM2G088212] or LOC542369 [GRMZM2G088212]

4. Glycolate:oxygen 2-oxidoreductase
   Oxygen + Glycolate => H2O2 + Glyoxylate  (peroxisome)
   Genes: GRMZM2G101979

5. isocitrate glyoxylate-lyase (succinate-forming)
   Isocitrate => Succinate + Glyoxylate  (peroxisome)
   Genes: GRMZM2G101979

6. Formate:NAD+ oxidoreductase
   NAD+ + Formate <=> NADH + CO2  (peroxisome)
   Genes: LOC100383412 [GRMZM2G151169]

7. glycine synthase; glycine cleavage system
   NAD+ + Glycine + Tetrahydrofolate <=> NADH + CO2 + NH3 + H+ + 5,10-Methylenetetrahydrofolate  (cytoplasm)
   Genes: LOC100281069 [GRMZM2G159587]

8. glycine synthase; glycine cleavage system
   NAD+ + Glycine + Tetrahydrofolate <=> NADH + CO2 + NH3 + H+ + 5,10-Methylenetetrahydrofolate  (mitochondrion)

9. glycolaldehyde:NAD+ oxidoreductase
   H2O + NAD+ + Glycolaldehyde <=> NADH + 2 H+ + Glycolate  (cytoplasm)
   Genes: LOC100280420 [GRMZM2G431708] or LOC100273876 [GRMZM2G041694]

10. glycolate:acceptor 2-oxidoreductase
   Hydrogen-acceptor + Glycolate <=> Hydrogen-donor + Glyoxylate  (cytoplasm)
   Genes: LOC100384459 [GRMZM2G099729] and LOC100275594 [GRMZM2G115198] and LOC100274531 [GRMZM2G160752] and AC198353.5_FG004 [AC198353_DOT_5_FG004] and GRMZM2G124284 and LOC100285845 [GRMZM2G083745] and LOC100273522 [GRMZM2G037624] and LOC100284053 [GRMZM2G136599]

11. Glyoxylate:oxygen oxidoreductase
   H2O + Oxygen + Glyoxylate <=> H2O2 + H+ + Oxalate  (cytoplasm)
   Genes: GRMZM2G304362 and LOC100192012 [GRMZM2G323679]

12. 2-Phosphoglycolate phosphohydrolase
   H2O + 2-Phosphoglycolate => Orthophosphate + Glycolate  (cytoplasm)
   Genes: GRMZM2G454425

13. D-Ribulose 1,5-bisphosphate oxygenase
   Oxygen + D-Ribulose 1,5-bisphosphate => 2 H+ + 3-Phospho-D-glycerate + 2-Phosphoglycolate  (plastid)
   Genes: LOC103645840 [GRMZM2G081886] or LOC103645840 [GRMZM2G081886] or LOC103645840 [GRMZM2G081886]

14. 2-Phosphoglycolate phosphohydrolase
   H2O + 2-Phosphoglycolate => Orthophosphate + Glycolate  (plastid)
   Genes: LOC100273383 [GRMZM2G025832]

15. Glycolate:NAD+ oxidoreductase
   NAD+ + Glycolate <=> NADH + Glyoxylate + H+  (plastid)
   Genes: LOC100384368 [GRMZM2G050984]

Genes: LOC100384368, LOC542369, GRMZM2G304362, LOC100192012, GRMZM2G101979, LOC100384459, LOC100275594, LOC100274531, AC198353.5_FG004, GRMZM2G124284, LOC100285845, LOC100273522, LOC100284053, LOC100383412, LOC100281069, LOC100280420, LOC100273876, GRMZM2G454425, LOC100273383, LOC103645840

Subsystem: Glyoxylate and dicarboxylate metabolism